# FMN hydrolase
EC 3.1.3.102
Class: Hydrolases > Acting on ester bonds > Phosphoric-monoester hydrolases
Systematic name: FMN phosphohydrolase
Also called: FMN phosphatase; AtcpFHy1

[Reaction]
* FMN + H2O = riboflavin + phosphate

[Reactions in KEGG]
* FMN + H2O <=> Riboflavin + Orthophosphate (R00548)

[Substrates]
* FMN; H2O

[Products]
* riboflavin; phosphate

[Pathways]
* Riboflavin metabolism (map00740)
* Metabolic pathways (map01100)

[Comment]
* Requires Mg2+. The enzyme, found in many isoforms purified from both bacteria and plants, is a member of the haloacid dehalogenase superfamily. Most of the isoforms have a wide substrate specificity [2], but isoforms specific for FMN also exist [3].

[Orthologs]
* FMN hydrolase / 5-amino-6-(5-phospho-D-ribitylamino)uracil phosphatase (FHY1, K20860): Arabidopsis FHY1
* FMN hydrolase / 5-amino-6-(5-phospho-D-ribitylamino)uracil phosphatase (ybjI, K20861): E. coli ybjI
* FMN hydrolase / 5-amino-6-(5-phospho-D-ribitylamino)uracil phosphatase (yigB, K20862): E. coli yigB
* riboflavin kinase / FMN hydrolase (FHY, K20884): Arabidopsis FMN/FHY

[History]
* EC 3.1.3.102 created 2016

[References]
* Sandoval FJ and Roje S. An FMN hydrolase is fused to a riboflavin kinase homolog in plants. J Biol Chem 280:38337-45 (2005) PMID:16183635
* Kuznetsova E et al. Genome-wide analysis of substrate specificities of the Escherichia coli haloacid dehalogenase-like phosphatase family. J Biol Chem 281:36149-61 (2006) PMID:16990279
* Rawat R et al. An FMN hydrolase of the haloacid dehalogenase superfamily is active in plant chloroplasts. J Biol Chem 286:42091-8 (2011) PMID:22002057
